One subsystem of OptFlux repository model iLC915, a genome-scale metabolic model of Komagataella phaffii GS115: 8 reactions and 8 genes.

1. Glycerone phosphate phosphohydrolase
   H2O_H2O + Glycerone phosphate_C3H7O6P → Orthophosphate_H3PO4 + Glycerone_C3H6O3  (cytoplasm)
   Genes: PAS_chr2-2_0034

2. Glycerone phosphate phosphohydrolase
   Glycerone phosphate_C3H7O6P + H2O_H2O → Glycerone_C3H6O3 + Orthophosphate_H3PO4  (vacuole)
   Genes: PAS_chr2-2_0084

3. ATP:polyphosphate phosphotransferase
   24.5 ATP_C10H16N5O13P3 + 24.5 Orthophosphate_H3PO4 ⇌ 24.5 ADP_C10H15N5O10P2 + Polyphosphate2400  (vacuole)
   Genes: (PAS_chr1-4_0017 or PAS_chr2-2_0420) or PAS_chr2-1_0668

4. ATP:polyphosphate phosphotransferase
   66.3 ATP_C10H16N5O13P3 + 66.3 Orthophosphate_H3PO4 ⇌ 66.3 ADP_C10H15N5O10P2 + Polyphosphate6500  (vacuole)
   Genes: (PAS_chr1-4_0017 or PAS_chr2-2_0420) or PAS_chr2-1_0668

5. ATP:polyphosphate phosphotransferase
   5.4 ATP_C10H16N5O13P3 + 5.4 Orthophosphate_H3PO4 ⇌ 5.4 ADP_C10H15N5O10P2 + Polyphosphate530  (vacuole)
   Genes: (PAS_chr1-4_0017 or PAS_chr2-2_0420) or PAS_chr2-1_0668

6. ATP:polyphosphate phosphotransferase
   313 ATP_C10H16N5O13P3 + 313 Orthophosphate_H3PO4 ⇌ 313 ADP_C10H15N5O10P2 + Polyphosphate30700  (vacuole)
   Genes: (PAS_chr1-4_0017 or PAS_chr2-2_0420) or PAS_chr2-1_0668

7. diphosphate phosphohydrolase
   Diphosphate_P2H4O7 + H2O_H2O → 2 Orthophosphate_H3PO4 + H+_H  (cytoplasm)
   Genes: (PAS_chr1-3_0028 or PAS_chr1-3_0070) or PAS_chr2-1_0101

8. Polyphosphate polyphosphohydrolase
   Polyphosphate + 409.2 H2O_H2O → 409.2 Orthophosphate_H3PO4  (vacuole)
   Genes: PAS_chr1-4_0017

Subsystem: Polyphosphate metabolism